Type: synthetic organic

Targets:
LPA1 receptor [LPAR1] (agonist; pEC50 6.1-6.2; human; PMID 16892372)
LPA3 receptor [LPAR3] (agonist; pEC50 7.2; human; PMID 16892372)

Ligand: alkyl OMPT